MNXR163850: reaction in the MetaNetX namespace

Reaction: N1-Hydroxy-roquefortine C (MNXM1100782) + [Reduced NADPH---hemoprotein reductase] (MNXM728239) + O2 (MNXM735438) = Roquefortine L (MNXM1100960) + [Oxidized NADPH---hemoprotein reductase] (MNXM729103) + 2 H2O (WATER)
Not balanced or not checked.
EC numbers: 1.14.14.-

The same reaction in each source database:
- KEGG R12445: N1-Hydroxy-roquefortine C + [Reduced NADPH---hemoprotein reductase] + Oxygen <=> Roquefortine L + [Oxidized NADPH---hemoprotein reductase] + 2 H2O
